MNXR120158: reaction in the MetaNetX namespace

Reaction: D-glucose + 2 ellagic acid = Pedunculagin
Mass and charge balanced.
Compounds:
- D-glucose (MNXM1364061; chebi:4167), C6H12O6, charge 0, SMILES OC[C@H]1OC(O)[C@H](O)[C@@H](O)[C@@H]1O
- ellagic acid (MNXM17482; chebi:4775), C14H6O8, charge 0, SMILES O=C1OC2=C3C(=CC(O)=C2O)C(=O)OC2=C3C1=CC(O)=C2O
- Pedunculagin (MNXM73025; chebi:7948), C34H24O22, charge 0, SMILES O=C1O[C@H]2[C@@H]3OC(=O)C4=C(C(O)=C(O)C(O)=C4)C4=C(C=C(O)C(O)=C4O)C(=O)OC[C@H]3OC(O)[C@@H]2OC(=O)C2=C(C(O)=C(O)C(O)=C2)C2=C(O)C(O)=C(O)C=C12
EC numbers: 3.1.1.M1

The same reaction in each source database:
- MetaCyc RXN-16522: pedunculagin => 2 ellagic acid + D-glucopyranose
- ModelSEED rxn42483: Pedunculagin = D-Glucose + 3 H+ + 2 Ellagic acid
